Curated chemical-gene interactions, Comparative Toxicogenomics Database
Organism: Cavia porcellus

Interactions in context:
- the compound binds to and results in decreased activity of CYSLTR1 protein (PMID 9580604)

Compound: pobilukast (MeSH C052393)
